Relations of Homo sapiens PIGL in Recon X, through Pathway Commons
These relations were computed from reaction records, so a cited paper may support only one of the underlying steps.

PIGL catalyses a step that follows the step catalysed by DPM2 [PMID 7680492, 8193350, 8407896, 8806613, 8900170, 9325057 and 11 more]; PIGA [PMID 7680492, 8193350, 8407896, 8806613, 8900170, 9325057 and 11 more]; PIGC [PMID 7680492, 8193350, 8407896, 8806613, 8900170, 9325057 and 11 more]; PIGH [PMID 7680492, 8193350, 8407896, 8806613, 8900170, 9325057 and 11 more]; PIGP [PMID 7680492, 8193350, 8407896, 8806613, 8900170, 9325057 and 11 more]; PIGQ [PMID 7680492, 8193350, 8407896, 8806613, 8900170, 9325057 and 11 more].
PIGL catalyses a step that precedes the step catalysed by AACS [PMID 10085243, 10843999, 12623130, 14742432]; ACSS2 [PMID 10085243, 10089216, 10843999, 12623130, 14742432]; ACY1 [PMID 9518469, 10085243, 14742432]; ACY3 [PMID 8252036, 10085243, 10837925, 14742432]; PIGW [PMID 10085243, 10089216, 14517336, 14742432]; SLC7A9 [PMID 10085243, 12739169, 14742432].
PIGL controls consumption of 6-(N-acetyl-alpha-D-glucosaminyl)-1-phosphatidyl-1D-myo-inositol(1-) [PMID 10085243, 10089216, 14742432].
PIGL controls production of 6-(alpha-D-glucosaminyl)-1-phosphatidyl-1D-myo-inositol [PMID 10085243, 14742432]; acetate [PMID 10085243, 14742432].